A compound

## Properties
  Formula: C13H9NO
  Exact mass: 195.0684
  Mol weight: 195.2167

Name of this compound: Pyridarone
KEGG compound C14591
Also called: 4-(2-Benzofuranyl)pyridine

## Cross-references
  CAS: 7035-04-3
  PubChem: 17395591
  ChEBI: 34377
  NIKKAJI: J2.373.356K
